MNXR205839: reaction in the MetaNetX namespace

Reaction: indometacin (MNXM724836) [side 1] = indometacin (MNXM724836) [side 2]
Mass and charge balanced. Transport between compartments.
Compounds:
- indometacin (MNXM724836; chebi:49662), C19H16ClNO4, charge 0, SMILES COC1=CC2=C(C=C1)N(C(=O)C1=CC=C(Cl)C=C1)C(C)=C2CC(=O)O

The same reaction in each source database:
- VMH IMNte: Indomethacin [cytosol] => Indomethacin [extracellular]
- VMH IMNtepp: Indomethacin [cytosol] => Indomethacin [periplasm]
- VMH IMNtex: Indomethacin [extracellular] => Indomethacin [periplasm]
